A biosynthetic gene cluster
Organism: Streptomyces sp. SN-593 (NCBI taxon 659352)
Biosynthetic class: PKS
Locus: AP018365.1, positions 2514315-2546250. Evidence linking the locus to the compound: Heterologous expression
Annotation: completeness unknown, quality questionable.

Genes, in cluster order
- RVR_2900 (BBA97247.1; 218 aa, - strand): putative two-component system response regulator. predicted role: regulatory
- RVR_2901 (BBA97248.1; 322 aa, + strand): hypothetical protein
- RVR_2902 (BBA97249.1; 108 aa, + strand): putative cyclase. predicted role: biosynthetic, additional
- RVR_2903 (BBA97250.1; 426 aa, + strand): putative beta-ketoacyl synthase. predicted role: biosynthetic; domain order PKS_KS(Iterative-KS)
- RVR_2904 (BBA97251.1; 409 aa, + strand): putative chain length determinant. predicted role: biosynthetic; domain order PKS_KS(Iterative-KS)
- RVR_2905 (BBA97252.1; 89 aa, + strand): putative acyl carrier protein. predicted role: biosynthetic, additional; domain order ACP
- RVR_2907 (BBA97253.1; 261 aa, + strand): putative ketoreductase. predicted role: biosynthetic, additional; domain order PKS_KR
- RVR_2908 (BBA97254.1; 311 aa, + strand): putative aromatase. predicted role: biosynthetic, additional; domain order Polyketide_cyc2 - Polyketide_cyc2
- RVR_2909 (BBA97255.1; 501 aa, + strand): putative oxygenase. predicted role: biosynthetic, additional
- RVR_2912 (BBA97256.1; 514 aa, + strand): putative oxygenase. predicted role: biosynthetic, additional
- RVR_2914 (BBA97257.1; 193 aa, + strand): hypothetical protein
- RVR_2916 (BBA97258.1; 423 aa, + strand): putative glycosyl transferase. predicted role: biosynthetic, additional; domains MGT
- RVR_2917 (BBA97259.1; 191 aa, + strand): putative epimerase. predicted role: biosynthetic, additional; domains dTDP_sugar_isom
- RVR_2919 (BBA97260.1; 754 aa, + strand): putative hydrolase. predicted role: biosynthetic, additional
- RVR_2921 (BBA97261.1; 276 aa, + strand): hypothetical protein. predicted role: other
- RVR_2922 (BBA97262.1; 274 aa, + strand): hypothetical protein. predicted role: other
- RVR_2924 (BBA97263.1; 162 aa, + strand): putative flavin-dependent reductase. predicted role: biosynthetic, additional
- RVR_2925 (BBA97264.1; 508 aa, + strand): putative monooxygenase. predicted role: biosynthetic, additional
- RVR_2927 (BBA97265.1; 352 aa, + strand): putative O-methyltransferase. predicted role: biosynthetic, additional
- RVR_2929 (BBA97266.1; 348 aa, + strand): putative O-methyltransferase. predicted role: biosynthetic, additional
- RVR_2930 (BBA97267.1; 462 aa, + strand): putative FAD-dependent oxygenase. predicted role: biosynthetic, additional
- RVR_2931 (BBA97268.1; 355 aa, + strand): putative dNDP-glucose synthetase. predicted role: biosynthetic, additional; domains NTP_transf_3
- RVR_2932 (BBA97269.1; 345 aa, + strand): putative dTDP-glucose 4,6-dehydratase. predicted role: biosynthetic, additional; domain order NAD_binding_4
- RVR_2934 (BBA97270.1; 333 aa, + strand): putative NDP-hexose 4-ketoreductase. predicted role: biosynthetic, additional; domains RmlD_sub_bind
- RVR_2935 (BBA97271.1; 434 aa, + strand): putative NDP-hexose 3-dehydratase. predicted role: biosynthetic, additional; domains DegT_DnrJ_EryC1
- RVR_2936 (BBA97272.1; 469 aa, + strand): putative NDP-hexose 2,3-dehydratase
- RVR_2938 (BBA97273.1; 319 aa, + strand): putative oxidoreductase. predicted role: biosynthetic, additional

References: PMID 33590007, doi:10.1021/acs.jnatprod.3c01076, doi:10.1038/s41429-017-0020-0

This cluster makes kinanthraquinone B, kinanthraquinone, kinanthraquinone C, kinanthraquinone D (MIBiG BGC0002383).

Compounds
- kinanthraquinone B: C21H19NO6, 382.1053 Da; SMILES COC1=C(OC)C2=C(C=C1)C(=O)C1=C(C=CC(/C=C(/C)CC(=O)O)=C1O)C2=O; structure evidence: NMR [doi:10.1021/acs.jnatprod.3c01076]; Mass spectrometry [doi:10.1021/acs.jnatprod.3c01076]; Other (UV) [doi:10.1021/acs.jnatprod.3c01076]; database ids npatlas:NPA033065
- kinanthraquinone: C21H19NO6, 381.1212 Da; SMILES CC(=CC1=C(C2=C(C=C1)C(=O)C3=C(C2=O)C=CC(=C3OC)OC)O)CC(=O)N; structure evidence: NMR [doi:10.1038/s41429-017-0020-0]; Mass spectrometry [doi:10.1038/s41429-017-0020-0]; Other (IR) [doi:10.1038/s41429-017-0020-0]; database ids npatlas:NPA021738
- kinanthraquinone C: C23H21NO8, 439.1267 Da; SMILES O=C(C1=C(C=CC(OC)=C1OC)C2=O)C(C=C3)=C2C(O)=C3/C=C(CC(NCC(O)=O)=O)/C; structure evidence: NMR [doi:10.1021/acs.jnatprod.3c01076]; Mass spectrometry [doi:10.1021/acs.jnatprod.3c01076]; Other (UV) [doi:10.1021/acs.jnatprod.3c01076]
- kinanthraquinone D: C21H19NO7, 397.1162 Da; SMILES O=C(C1=C(C=CC(OC)=C1OC)C2=O)C(C(O)=C3)=C2C(O)=C3/C=C(CC(N)=O)/C; structure evidence: NMR [doi:10.1021/acs.jnatprod.3c01076]; Mass spectrometry [doi:10.1021/acs.jnatprod.3c01076]; Other (UV) [doi:10.1021/acs.jnatprod.3c01076]